Orotidine 5'-phosphate decarboxylase (pyrF, PA2876); also called OMP decarboxylase, OMPDCase, OMPdecase

Organism: Pseudomonas aeruginosa PAO1
General function: Involved in catalytic activity
Specific function: Catalyzes the decarboxylation of orotidine 5'- monophosphate (OMP) to uridine 5'-monophosphate (UMP)

Metabolites
Carbon dioxide; Hydrogen ion; Orotidylic acid; Uridine 5'-monophosphate

Gene Ontology
Function: carbon-carbon lyase activity; carboxy-lyase activity; catalytic activity; lyase activity; orotidine-5'-phosphate decarboxylase activity
Process: 'de novo' pyrimidine base biosynthetic process; 'de novo' UMP biosynthetic process; cellular aromatic compound metabolic process; cellular metabolic process; cellular nitrogen compound metabolic process; metabolic process; nitrogen compound metabolic process; nucleobase metabolic process; nucleobase, nucleoside and nucleotide metabolic process; nucleobase, nucleoside, nucleotide and nucleic acid metabolic process; nucleoside phosphate metabolic process; nucleotide metabolic process; pyrimidine base biosynthetic process; pyrimidine base metabolic process; pyrimidine nucleoside monophosphate biosynthetic process; pyrimidine nucleotide biosynthetic process; pyrimidine nucleotide metabolic process; pyrimidine ribonucleoside monophosphate biosynthetic process; UMP biosynthetic process